Organism: Chaetomium globosum (strain ATCC 6205 / CBS 148.51 / DSM 1962 / NBRC 6347 / NRRL 1970) (Soil fungus)

Member: Molybdenum cofactor sulfurase, gene hxB, UniProt Q2HE65, EC 2.8.1.9
  Mo-molybdopterin + L-cysteine + AH2 = thio-Mo-molybdopterin + L-alanine + A + H2O [RHEA:42636]
  Cofactors: pyridoxal 5'-phosphate
  Function: Sulfurates the molybdenum cofactor. Sulfation of molybdenum is essential for xanthine dehydrogenase (XDH) and aldehyde oxidase (ADO) enzymes in which molybdenum cofactor is liganded by 1 oxygen and 1 sulfur atom in active form.
  Evidence for the pathway: by similarity

Pathway: molybdopterin biosynthesis (cofactor biosynthesis) in Chaetomium globosum (strain ATCC 6205 / CBS 148.51 / DSM 1962 / NBRC 6347 / NRRL 1970) (Soil fungus).
